DNAJB6 (DnaJ (Hsp40) homolog, subfamily B, member 6)
Signalling relations curated in SPIKE. Organism: Homo sapiens.

- Upstream: MYC activates (+) DNAJB6 by transcription regulation. MYC putative target genes [Zeller 2006, PMID 17093053]
- Interacts with: HSPA8 (Y2H) [PMID 10954706]; TSC22D1 (Y2H) [PMID 17145710, 17353931]; KRT18 (IP) [PMID 10954706, 16189514]; BRMS1 (Y2H) [PMID 17145710]; PHLDA3 (Y2H) [PMID 17145710, 17353931]; CSH1 (Y2H) [PMID 17145710]